Organism: Homo sapiens
Source: GPCRdb, functional category of intercellular communication
Parent category: receptor

Members (57):
- OR51A2, OR51A4, OR51A7, OR51B2, OR51B4, OR51B5, OR51B6, OR51D1, OR51E1, OR51E2, OR51F1, OR51F2, OR51G1, OR51G2, OR51H1, OR51I1, OR51I2, OR51J1, OR51L1, OR51M1, OR51Q1, OR51S1, OR51T1, OR51V1, OR52A1, OR52A5, OR52B2, OR52B4, OR52B6, OR52D1, OR52E1, OR52E2, OR52E4, OR52E5, OR52E6, OR52E8, OR52H1, OR52I1, OR52I2, OR52J3, OR52K1, OR52K2, OR52L1, OR52M1, OR52N1, OR52N2, OR52N4, OR52N5, OR52P1, OR52R1
- OR52W1, OR56A1, OR56A3, OR56A4, OR56A5, OR56B1, OR56B4

Category: class o1 fish like odorant odorant